microRNA: hsa-miR-7151-3p
Species: Homo sapiens
Database: miRTarBase
Content: experimentally tested microRNA to target interactions; genes are those of the organism named

Weak evidence from HITS-CLIP, PMID 19536157 (7):
- ADAP2 (ArfGAP with dual PH domains 2)
- AKR7A2 (aldo-keto reductase family 7 member A2)
- BTBD9 (BTB domain containing 9)
- CDIPT (CDP-diacylglycerol--inositol 3-phosphatidyltransferase)
- DDX47 (DEAD-box helicase 47)
- LETM2 (leucine zipper and EF-hand containing transmembrane protein 2)
- NUP93 (nucleoporin 93)

Weak evidence from HITS-CLIP, PMID 21572407 (8):
- TUBD1 (tubulin delta 1)
- FPGS (folylpolyglutamate synthase)
- GMPS (guanosine monophosphate synthase)
- C1RL (complement C1r subcomponent like)
- DNAJC18 (DnaJ heat shock protein family (Hsp40) member C18)
- ESYT2 (extended synaptotagmin 2)
- PCNX2 (pecanex 2)
- TIPE1 (TNF alpha induced protein 8 like 1)

Weak evidence from HITS-CLIP, PMID 23313552 (80):
- ABCG8 (ATP binding cassette subfamily G member 8)
- ABHD18 (abhydrolase domain containing 18)
- ACOT9 (acyl-CoA thioesterase 9)
- ADO (2-aminoethanethiol dioxygenase)
- ANKS4B (ankyrin repeat and sterile alpha motif domain containing 4B)
- AP3B2 (adaptor related protein complex 3 subunit beta 2)
- APEX2 (apurinic/apyrimidinic endodeoxyribonuclease 2)
- ARGFX (arginine-fifty homeobox)
- ASB16 (ankyrin repeat and SOCS box containing 16)
- ATP1B3 (ATPase Na+/K+ transporting subunit beta 3)
- CACNG8 (calcium voltage-gated channel auxiliary subunit gamma 8)
- CCDC198 (coiled-coil domain containing 198)
- CCS (copper chaperone for superoxide dismutase)
- CLPX (caseinolytic mitochondrial matrix peptidase chaperone subunit X)
- CXorf38 (chromosome X open reading frame 38)
- DDI2 (DDI proteasomal shuttling factor 2)
- DNAJB4 (DnaJ heat shock protein family (Hsp40) member B4)
- ERVV-1 (endogenous retrovirus group V member 1, envelope)
- FAAP24 (FA core complex associated protein 24)
- FAM241A (family with sequence similarity 241 member A)
- FANCA (FA complementation group A)
- FKBP14 (FKBP prolyl isomerase 14)
- FOXRED2 (FAD dependent oxidoreductase domain containing 2)
- GABPB1 (GA binding protein transcription factor subunit beta 1)
- GK5 (glycerol kinase 5)
- GPR137B (G protein-coupled receptor 137B)
- GSR (glutathione-disulfide reductase)
- GTF2H3 (general transcription factor IIH subunit 3)
- GTF2IRD2 (GTF2I repeat domain containing 2)
- GTF2IRD2B (GTF2I repeat domain containing 2B)
- HS3ST1 (heparan sulfate-glucosamine 3-sulfotransferase 1)
- IFIT3 (interferon induced protein with tetratricopeptide repeats 3)
- IRAK4 (interleukin 1 receptor associated kinase 4)
- KIAA1549 (KIAA1549)
- LDHD (lactate dehydrogenase D)
- LIMD1 (LIM domain containing 1)
- LINC00598 (long independently transcribed non-coding RNA 598)
- LRRD1 (leucine rich repeats and death domain containing 1)
- MBD1 (methyl-CpG binding domain protein 1)
- MOGAT1 (monoacylglycerol O-acyltransferase 1)
- MRI1 (methylthioribose-1-phosphate isomerase 1)
- MYO1F (myosin IF)
- NAA40 (N-alpha-acetyltransferase 40, NatD catalytic subunit)
- NOL9 (nucleolar protein 9)
- NSUN4 (NOP2/Sun RNA methyltransferase 4)
- OCIAD1 (OCIA domain containing 1)
- ORAI2 (ORAI calcium release-activated calcium modulator 2)
- PARD3 (par-3 family cell polarity regulator)
- PCP4L1 (Purkinje cell protein 4 like 1)
- PLAA (phospholipase A2 activating protein)
- PNPLA3 (patatin like domain 3, 1-acylglycerol-3-phosphate O-acyltransferase)
- POLM (DNA polymerase mu)
- PTGFRN (prostaglandin F2 receptor inhibitor)
- PTGIS (prostaglandin I2 synthase)
- PTPN4 (protein tyrosine phosphatase non-receptor type 4)
- QNG1 (Q-nucleotide N-glycosylase 1)
- RBM41 (RNA binding motif protein 41)
- RNF34 (ring finger protein 34)
- RRP7A (ribosomal RNA processing 7 homolog A)
- RTN2 (reticulon 2)
- SELENOI (selenoprotein I)
- SH3BP5 (SH3 domain binding protein 5)
- SLC2A11 (solute carrier family 2 member 11)
- SLC35F5 (solute carrier family 35 member F5)
- SLC6A4 (solute carrier family 6 member 4)
- SPRING1 (SREBF pathway regulator in golgi 1)
- TENT4B (terminal nucleotidyltransferase 4B)
- TNFSF14 (TNF superfamily member 14)
- TRAF3IP2 (TRAF3 interacting protein 2)
- UACA (uveal autoantigen with coiled-coil domains and ankyrin repeats)
- UBE2B (ubiquitin conjugating enzyme E2 B)
- USP15 (ubiquitin specific peptidase 15)
- WFDC6 (WAP four-disulfide core domain 6)
- ZMAT3 (zinc finger matrin-type 3)
- ZNF347 (zinc finger protein 347)
- ZNF426 (zinc finger protein 426)
- ZNF446 (zinc finger protein 446)
- ZNF665 (zinc finger protein 665)
- ZNF878 (zinc finger protein 878)
- ZYG11A (zyg-11 family member A, cell cycle regulator)

Weak evidence from HITS-CLIP, PMID 23706177 (11):
- ABI2 (abl interactor 2)
- FAM227A (family with sequence similarity 227 member A)
- MUC20 (mucin 20, cell surface associated)
- N4BP2L2 (NEDD4 binding protein 2 like 2)
- RAB11FIP1 (RAB11 family interacting protein 1)
- RAB42 (RAB42, member RAS oncogene family)
- RMND1 (required for meiotic nuclear division 1 homolog)
- WDR73 (WD repeat domain 73)
- ZNF431 (zinc finger protein 431)
- ZNF785 (zinc finger protein 785)
- ZNF852 (zinc finger protein 852)

Weak evidence from HITS-CLIP, PMID 23824327 (61):
BHMT2, CAPZA2, CBX5, CD99, CFAP298, CPT1A, CYP27C1, DENND5B, DPY19L4, DUXA, ERGIC1, FBXO48, GATAD1, GOLGA2, GRM6, H2BC8, ICA1L, INTS7, KBTBD11, KPNA4, KREMEN1, LNPK, LRRC58, MACC1, METTL21A,
MTO1, NFRKB, NME6, NSMCE2, PCLAF, PKHD1, POC1A, POLR3F, POPDC2, PRKD2, PRKX, PRPF38A, RAB10, RANGAP1, RDH13, RNF14, RPL7L1, SIK2, SLC25A37, STAT3, STX7, TAS2R5, TLCD2, TMEM106B, TPST2,
TTC38, WDR53, WNT2B, YIPF4, ZMYM4, ZNF207, ZNF382, ZNF417, ZNF454, ZNF48, ZNF621

Weak evidence from HITS-CLIP, PMID 24906430 (6):
MCTS1, RNF149, RRP36, SLC60A2, TMOD3, ZKSCAN1

Weak evidence from HITS-CLIP, PMID 27418678 (7):
MPPE1, DCPH1, MRPS10, CYB5R4, FDFT1, ZNF257, SP2

Weak evidence from PAR-CLIP, PMID 20371350 (8):
C3orf62, COX6B1, LETMD1, NPTXR, NUFIP2, PRIM1, RAMAC, SLC35D4

Weak evidence from PAR-CLIP, PMID 21572407 (5):
HDDC2, MASTL, MYO1C, F2RL3, KLHDC10

Weak evidence from PAR-CLIP, PMID 22012620 (20):
- TPM4 (tropomyosin 4)
- PIGV (phosphatidylinositol glycan anchor biosynthesis class V)
- SNX3 (sorting nexin 3)
- TMC7 (transmembrane channel like 7)
- HAUS3 (HAUS augmin like complex subunit 3)
- WDR97 (WD repeat domain 97)
- MLLT10 (MLLT10 histone lysine methyltransferase DOT1L cofactor)
- ZNF135 (zinc finger protein 135)
- FHDC1 (FH2 domain containing 1)
- SLC9A7 (solute carrier family 9 member A7)
- SURF6 (surfeit 6)
- CCDC174 (coiled-coil domain containing 174)
- TGFBR2 (transforming growth factor beta receptor 2)
- TRIM13 (tripartite motif containing 13)
- DSN1 (DSN1 component of MIS12 kinetochore complex)
- TM7SF3 (transmembrane 7 superfamily member 3)
- MIB1 (MIB E3 ubiquitin protein ligase 1)
- TXK (TXK tyrosine kinase)
- MPLKIP (M-phase specific PLK1 interacting protein)
- SIGLEC10 (sialic acid binding Ig like lectin 10)

Weak evidence from PAR-CLIP, PMID 22100165 (1):
THUMPD3

Weak evidence from PAR-CLIP, PMID 23446348 (127):
- DNAJC10 (DnaJ heat shock protein family (Hsp40) member C10)
- RBM28 (RNA binding motif protein 28)
- ICMT (isoprenylcysteine carboxyl methyltransferase)
- PBLD (phenazine biosynthesis like protein domain containing)
- MRPL52 (mitochondrial ribosomal protein L52)
- EFCAB11 (EF-hand calcium binding domain 11)
- RAB11FIP4 (RAB11 family interacting protein 4)
- PAICS (phosphoribosylaminoimidazole carboxylase and phosphoribosylaminoimidazolesuccinocarboxamide synthase)
- ZNF563 (zinc finger protein 563)
- TRIM24 (tripartite motif containing 24)
- MED16 (mediator complex subunit 16)
- SLC27A4 (solute carrier family 27 member 4)
- RESF1 (retroelement silencing factor 1)
- AQR (aquarius intron-binding spliceosomal factor)
- CCL5 (C-C motif chemokine ligand 5)
- SAV1 (salvador family WW domain containing protein 1)
- UBE2K (ubiquitin conjugating enzyme E2 K)
- TUBA1B (tubulin alpha 1b)
- IVD (isovaleryl-CoA dehydrogenase)
- DARS2 (aspartyl-tRNA synthetase 2, mitochondrial)
- CREB1 (cAMP responsive element binding protein 1)
- ZNF277 (zinc finger protein 277)
- CEP78 (centrosomal protein 78)
- TRIM58 (tripartite motif containing 58)
- NINJ1 (ninjurin 1)
- ANKRD62 (ankyrin repeat domain 62)
- KCTD21 (potassium channel tetramerization domain containing 21)
- ZNF730 (zinc finger protein 730)
- CEP76 (centrosomal protein 76)
- HYCC2 (hyccin PI4KA lipid kinase complex subunit 2)
- COG7 (component of oligomeric golgi complex 7)
- SLC35F6 (solute carrier family 35 member F6)
- PRPF4 (pre-mRNA splicing tri-snRNP complex factor PRPF4)
- SMIM14 (small integral membrane protein 14)
- TMEM59 (transmembrane protein 59)
- MOB4 (MOB family member 4, phocein)
- LSM11 (LSM11, U7 small nuclear RNA associated)
- NPFFR1 (neuropeptide FF receptor 1)
- FMC1 (formation of mitochondrial complex V assembly factor 1)
- HSPE1-MOB4 (HSPE1-MOB4 readthrough)
- BCAS4 (breast carcinoma amplified sequence 4)
- MINDY1 (MINDY lysine 48 deubiquitinase 1)
- KCNA7 (potassium voltage-gated channel subfamily A member 7)
- LSM3 (LSM3 homolog, U6 small nuclear RNA and mRNA degradation associated)
- ISY1 (ISY1 spliceosome associated protein)
- YIPF5 (Yip1 domain family member 5)
- KPNA6 (karyopherin subunit alpha 6)
- RAB3IP (RAB3A interacting protein)
- ATP5MC1 (ATP synthase membrane subunit c locus 1)
- ZNF491 (zinc finger protein 491)
- ZNF865 (zinc finger protein 865)
- ABHD15 (abhydrolase domain containing 15)
- CYP20A1 (cytochrome P450 family 20 subfamily A member 1)
- SNAP47 (synaptosome associated protein 47)
- AHI1 (Abelson helper integration site 1)
- XIAP (X-linked inhibitor of apoptosis)
- C3 (complement C3)
- GPR157 (G protein-coupled receptor 157)
- RBM4B (RNA binding motif protein 4B)
- DSTYK (dual serine/threonine and tyrosine protein kinase)
- MS4A4A (membrane spanning 4-domains A4A)
- ATM (ATM serine/threonine kinase)
- MEAK7 (MTOR associated protein MEAK7)
- TTF2 (transcription termination factor 2)
- EIF4E (eukaryotic translation initiation factor 4E)
- DIS3L (DIS3 like exosome 3'-5' exoribonuclease)
- SACK1D (scaffolding CK1 anchoring protein D)
- IMPA1 (inositol monophosphatase 1)
- PSD4 (pleckstrin and Sec7 domain containing 4)
- QRFPR (pyroglutamylated RFamide peptide receptor)
- RPL23 (ribosomal protein L23)
- ZFP14 (ZFP14 zinc finger protein)
- SLC1A5 (solute carrier family 1 member 5)
- VDR (vitamin D receptor)
- NKAP (NFKB activating protein)
- CHST6 (carbohydrate sulfotransferase 6)
- COMTD1 (catechol-O-methyltransferase domain containing 1)
- NR2F6 (nuclear receptor subfamily 2 group F member 6)
- DIP2A (DIP2 acetate--CoA ligase A)
- THOC5 (THO complex subunit 5)
- CD36 (CD36 molecule (CD36 blood group))
- TRPM1 (transient receptor potential cation channel subfamily M member 1)
- ZNF44 (zinc finger protein 44)
- SIGLEC11 (sialic acid binding Ig like lectin 11)
- IPO9 (importin 9)
- GALNT6 (polypeptide N-acetylgalactosaminyltransferase 6)
- NCAPD2 (non-SMC condensin I complex subunit D2)
- ZNF565 (zinc finger protein 565)
- DNAAF10 (dynein axonemal assembly factor 10)
- CIAO1 (cytosolic iron-sulfur assembly component 1)
- INTU (inturned planar cell polarity protein)
- NKD1 (NKD inhibitor of Wnt signaling pathway 1)
- FOS (Fos proto-oncogene, AP-1 transcription factor subunit)
- SLC16A10 (solute carrier family 16 member 10)
- CLK4 (CDC like kinase 4)
- KCNMB1 (potassium calcium-activated channel subfamily M regulatory beta subunit 1)
- LAMP2 (lysosome associated membrane protein 2)
- IL6R (interleukin 6 receptor)
- CLDN19 (claudin 19)
- STAR (steroidogenic acute regulatory protein)
- NT5C2 (5'-nucleotidase, cytosolic II)
- MINDY2 (MINDY lysine 48 deubiquitinase 2)
- FIG4 (FIG4 phosphoinositide 5-phosphatase)
- NEK8 (NIMA related kinase 8)
- KPNA1 (karyopherin subunit alpha 1)
- TLK2 (tousled like kinase 2)
- HSPA4L (heat shock protein family A (Hsp70) member 4 like)
- SEPTIN14 (septin 14)
- TRUB2 (TruB pseudouridine synthase family member 2)
- MRNIP (MRN complex interacting protein)
- ZNF514 (zinc finger protein 514)
- PLPBP (pyridoxal phosphate binding protein)
- FBXO6 (F-box protein 6)
- ABCB11 (ATP binding cassette subfamily B member 11)
- FAM89A (family with sequence similarity 89 member A)
- ESR2 (estrogen receptor 2)
- ZNF354B (zinc finger protein 354B)
- SOCS5 (suppressor of cytokine signaling 5)
- IFT38 (intraflagellar transport 38)
- CAVIN1 (caveolae associated protein 1)
- TMCO1 (transmembrane and coiled-coil domains 1)
- PHLDA3 (pleckstrin homology like domain family A member 3)
- TAOK1 (TAO kinase 1)
- CEP89 (centrosomal protein 89)
- RPL4 (ribosomal protein L4)
- C1orf50 (chromosome 1 open reading frame 50)
- KCNK6 (potassium two pore domain channel subfamily K member 6)

Weak evidence from PAR-CLIP, PMID 23592263 (25):
- EIF4G2 (eukaryotic translation initiation factor 4 gamma 2)
- RIMOC1 (RAB7A interacting MON1-CCZ1 complex subunit 1)
- ATG2A (autophagy related 2A)
- SKI (SKI proto-oncogene)
- VCL (vinculin)
- ADORA2B (adenosine A2b receptor)
- GRSF1 (G-rich RNA sequence binding factor 1)
- SGK1 (serum/glucocorticoid regulated kinase 1)
- FHL2 (four and a half LIM domains 2)
- SYNJ2BP (synaptojanin 2 binding protein)
- AGPAT5 (1-acylglycerol-3-phosphate O-acyltransferase 5)
- GABRB1 (gamma-aminobutyric acid type A receptor subunit beta1)
- FOXC1 (forkhead box C1)
- GIGYF1 (GRB10 interacting GYF protein 1)
- BTF3L4 (basic transcription factor 3 like 4)
- SLC16A1 (solute carrier family 16 member 1)
- TMEM64 (transmembrane protein 64)
- RNPS1 (RNA binding protein with serine rich domain 1)
- CAND1 (cullin associated and neddylation dissociated 1)
- VPS72 (vacuolar protein sorting 72 homolog)
- S1PR3 (sphingosine-1-phosphate receptor 3)
- MAT2A (methionine adenosyltransferase 2A)
- RABEP1 (rabaptin, RAB GTPase binding effector protein 1)
- NECAB3 (N-terminal EF-hand calcium binding protein 3)
- ZSCAN25 (zinc finger and SCAN domain containing 25)

Weak evidence from PAR-CLIP, PMID 24398324 (3):
BTG2, COL23A1, GNG5

Weak evidence from PAR-CLIP, PMID 26701625 (7):
SETD5 ACACA NONO CDKN1A VKORC1L1 SLC25A6 SLC6A17

Weak evidence from PAR-CLIP, PMID 27292025 (25):
- PROSER2 (proline and serine rich 2)
- EXOSC2 (exosome component 2)
- NDUFS1 (NADH:ubiquinone oxidoreductase core subunit S1)
- WASF2 (WASP family member 2)
- TIGD2 (tigger transposable element derived 2)
- C15orf40 (chromosome 15 open reading frame 40)
- COQ7 (coenzyme Q7, hydroxylase)
- ARHGEF39 (Rho guanine nucleotide exchange factor 39)
- TLR10 (toll like receptor 10)
- DUSP18 (dual specificity phosphatase 18)
- KIF3A (kinesin family member 3A)
- GMEB1 (glucocorticoid modulatory element binding protein 1)
- ALDH6A1 (aldehyde dehydrogenase 6 family member A1)
- SLC43A2 (solute carrier family 43 member 2)
- ZNF70 (zinc finger protein 70)
- PROSER3 (proline and serine rich 3)
- NQO2 (N-ribosyldihydronicotinamide:quinone dehydrogenase 2)
- TXNL4A (thioredoxin like 4A)
- HNRNPC (heterogeneous nuclear ribonucleoprotein C)
- SPIB (Spi-B transcription factor)
- TPMT (thiopurine S-methyltransferase)
- METTL2B (methyltransferase 2B, tRNA N3-cytidine)
- AGO4 (argonaute RISC component 4)
- SLC12A6 (solute carrier family 12 member 6)
- STRIP2 (striatin interacting protein 2)
